# alpha-2-antiplasmin
KEGG ortholog K03983
Symbol: SERPINF2, AAP

[Pathways]
- Complement and coagulation cascades (map04610)

[Diseases]
- Alpha-2-plasmin inhibitor (a2-PI) deficiency (H00983)

[Functional classification]
- KEGG Orthology (KO) > Brite Hierarchies > Protein families: metabolism > Peptidases and inhibitors
- Peptidases and inhibitors > Peptidase inhibitors > Family I4: serpin family

[Genes in model organisms]
- Homo sapiens (human): SERPINF2
- Mus musculus (house mouse): Serpinf2
- Rattus norvegicus (rat): Serpinf2
- Danio rerio (zebrafish): serpinf2a, serpinf2b

[Cross-references]
- GO: 0004867

[References]
- Kanno Y et al. alpha2-antiplasmin is associated with the progression of fibrosis. Am J Pathol 176:238-45 (2010) PMID:20008146
- Holmes WE et al. Primary structure of human alpha 2-antiplasmin, a serine protease inhibitor (serpin). J Biol Chem 262:1659-64 (1987) PMID:2433286
